N1-citryl-N3-oct-2-enoyl-N3-hydroxy-1,3-diaminopropane (cpd31532) in ModelSEED biochemistry

formula C17H26N2O8, charge -2, mass 386.401; SMILES CCCCC/C=C/C(=O)N(O)CCCNC(=O)CC(O)(CC(=O)[O-])C(=O)[O-]; InChIKey FAXNVUNFDWZLGO-SOFGYWHQSA-L

MetaCyc CPD-21026

Formed in:
- ATP + Citrate + N3-oct-2-enoyl-N3-hydroxy-1,3-diaminopropane <=> PPi + AMP + H+ + N1-citryl-N3-oct-2-enoyl-N3-hydroxy-1,3-diaminopropane (rxn40655, EC 6.3.2.-)
Consumed in:
- ATP + N1-citryl-N3-oct-2-enoyl-N3-hydroxy-1,3-diaminopropane + N3-oct-2-enoyl-N3-hydroxy-1,3-diaminopropane <=> PPi + AMP + H+ + acinetoferrin (rxn42600)